Carazolol (INN)
KEGG drug D07608
Also called: Conducton (TN); Suacron [veterinary] (TN)

[Properties]
- Formula: C18H22N2O2
- Exact mass: 298.1681
- Mol weight: 298.38

[Efficacy]
- Stress management agent (veterinary), beta2-Adrenergic receptor antagonist

[Targets]
- ADRB2

[Pathways of the targets]
- Neuroactive ligand-receptor interaction (hsa04080)

[Interactions]
- Drug interaction

[Class]
- Cardiovascular agent
- DG01466  Adrenergic receptor antagonist
- DG01464  beta-Adrenergic receptor antagonist (Beta blocker)
- DG01462  beta2-Adrenergic receptor antagonist

[Classification]
- Drug groups > Cardiovascular agent > DG01466  Adrenergic receptor antagonist > DG01464  beta-Adrenergic receptor antagonist (Beta blocker) > DG01462  beta2-Adrenergic receptor antagonist
- Target-based classification of drugs > G Protein-coupled receptors > Rhodopsin family > Adrenaline > ADRB2

[Cross-references]
- CAS: 57775-29-8
- PubChem: 51091918
- LigandBox: D07608
- J-GLOBAL: J12.594F
